# Pancreatic alpha-amylase (gene AMY2A, UniProt P04746, HMDBP02084); also called 1,4-alpha-D-glucan glucanohydrolase, PA

Organism: Homo sapiens
EC: 3.2.1.1
Location: Secreted; extracellular space
General function: Involved in catalytic activity
Domains: Alpha-amylase (PF00128), Alpha-amylase_C; (PF02806)

## Reactions
Starch + Water = Dextrin + Starch (experimental data; R02108)

## Associated metabolites
Calcium; Chloride ion; Water; Dextrin; Acarbose (PMID 12890998); Miglitol; Pyroglutamic acid

## Pathways
Carbohydrate digestion and absorption (map04973); Pancreatic secretion (map04972); Starch and sucrose metabolism (map00500)

## Gene Ontology
Biological process: polysaccharide digestion; carbohydrate catabolic process; small molecule metabolic process
Cellular component: extracellular space
Function: cation binding; ion binding; catalytic activity; binding
Molecular function: calcium ion binding; alpha-amylase activity; chloride ion binding
Process: primary metabolic process; carbohydrate metabolic process; metabolic process

## References
PMID 15489334, PMID 6610603, PMID 2452973, PMID 2450054, PMID 6336237, PMID 3260028, PMID 8193143, PMID 8528071, PMID 10091666, PMID 10769135, PMID 11772019, PMID 11914097